Pathway figure: Overexpression of DGAT2 Stimulates Lipid Droplet Formation and Triacylglycerol Accumulation in Bovine Satellite Cells
Paper: Overexpression of DGAT2 Stimulates Lipid Droplet Formation and Triacylglycerol Accumulation in Bovine Satellite Cells. Jun-Fang Zhang, et al. Animals (Basel). 2022 Jul;12(14):1847. PMC9312262, F10

Caption: KEGG enrichment analysis of differentially expressed genes (DEGs) after interference of DGAT2. (A) KEGG enrichment factor map. (B) KEGG functional annotation of DEGs involved in the PPAR signaling pathway. Green rectangles indicate that DEGs were significantly downregulated (log fold change > 1, FDR < 0.001) in BSCs infected with sh-DGAT2 compared to control sh-NC.
